GTF3C1 (general transcription factor IIIC, polypeptide 1, alpha 220kDa)
Signalling relations curated in SPIKE. Organism: Homo sapiens.

Member of: TFIIIC (complex)
Upstream: ATM regulates (effect not stated) GTF3C1 by phosphorylation [Matsuoka 2007, PMID 17525332]
Upstream: ATR regulates (effect not stated) GTF3C1 by phosphorylation. Stokes et al (Comb Lab) [Stokes 2007, PMID 18077418]
Interacts with: HGH1 (Y2H) [PMID 17145710]; EZH2 (IP) [PMID 16169070]; FGFR3 (IP) [PMID 16169070]; CHN1 (IP) [PMID 16169070]; CPE (IP) [PMID 16169070]; PRPF38A (IP) [PMID 16169070]; SUPT5H (Y2H) [PMID 17145710]; NFKB2 (Y2H) [PMID 14743216, 17145710]; SNU13 (IP) [PMID 16169070]; TBC1D17 (IP) [PMID 16169070]; ASCC2 (IP) [PMID 16169070]; RBM23 (IP) [PMID 16169070]; MAPK10 (IP) [PMID 16169070]; AKTIP (IP) [PMID 16169070]; KLF6 (IP) [PMID 16169070]; IGFBP3 (IP) [PMID 16169070]